(S,S)-2-(C-substituted-aminomethyl)-4-acyl-5-methyl-2-oxazoline-[protein] (cpd43034) in ModelSEED biochemistry

Formed in:
- ATP + L-amino acyl-L-threonyl-[protein] <=> ADP + Phosphate + H+ + (S,S)-2-(C-substituted-aminomethyl)-4-acyl-5-methyl-2-oxazoline-[protein] (rxn55445)
Consumed in:
- O2 + (S,S)-2-(C-substituted-aminomethyl)-4-acyl-5-methyl-2-oxazoline-[protein] <=> H2O2 + (S)-2-(C-substituted-aminomethyl)-4-acyl-5-methyl-1,3-oxazole-[protein] (rxn55450)